Reaction: H+ + NADPH + Acrolein <-> NADP+ + Propanal (SABIO-RK)

Arabidopsis thaliana: With NAD(+) or NADP(+) as acceptor (EC 1.3.1), AOR (Q9ZUC1). Source: NADPH-dependent reductases involved in the detoxification of reactive carbonyls in plants (PMID 21169366).
  NADPH + H+ + Acrolein => Propanal + NADP+; rate law Michaelis-Menten; recombinant; pH 7; Km(NADPH) 1e-05 ± 1e-06 M, concentration(Acrolein) 0.02 M, kcat/Km(NADPH) 2.3e+06 ± 5.3e+05 M^-1 s^-1, kcat 23 ± 4.8 s^-1
  H+ + NADPH + Acrolein => NADP+ + Propanal; rate law Michaelis-Menten; recombinant; pH 7; Km(Acrolein) 0.0035 ± 0.0004 M, kcat 22 ± 4.7 s^-1, concentration(NADPH) 0.0001 M, kcat/Km(Acrolein) 6280 ± 1500 M^-1 s^-1
Cucumis sativus: With NAD(+) or NADP(+) as acceptor (EC 1.3.1).
  H+ + NADPH + Acrolein => Propanal + NADP+; rate law Michaelis-Menten; pH 7; kcat/Km(Acrolein) 4630 ± 650 M^-1 s^-1, kcat 63 ± 6 s^-1, Km(Acrolein) 0.0136 ± 0.0014 M, concentration(NADPH) 0.0001 M
Cucumis sativus: With NAD(+) or NADP(+) as acceptor (EC 1.3.1), ChlAOR (E2S0A5). Source: NADPH-dependent reductases involved in the detoxification of reactive carbonyls in plants (PMID 21169366).
  Acrolein + H+ + NADPH => NADP+ + Propanal; tissue leaf; rate law Michaelis-Menten; pH 7; concentration(Acrolein) 0.02 M, kcat 75 ± 8.7 s^-1, Km(NADPH) 0.000185 ± 2e-05 M, kcat/Km(NADPH) 4.06e+05 ± 6.4e+04 M^-1 s^-1